cis-Chlorobenzene dihydrodiol (cpd19504) in ModelSEED biochemistry

formula C6H4Cl4O2, charge 0, mass 248.0; SMILES O[C@@H]1C(Cl)=C(Cl)C(Cl)=C(Cl)[C@@H]1O; InChIKey QMPJUPQCSWMOMB-OLQVQODUSA-N

KEGG C18238

Formed in:
- NADH + O2 + H+ + 1,2,3,4-Tetrachlorobenzene => NAD + cis-Chlorobenzene dihydrodiol (rxn15992, EC 1.14.12.-)
- NADPH + O2 + H+ + 1,2,3,4-Tetrachlorobenzene => NADP + cis-Chlorobenzene dihydrodiol (rxn15993, EC 1.14.12.-)
Consumed in:
- NAD + cis-Chlorobenzene dihydrodiol => NADH + 2 H+ + Tetrachlorocatechol (rxn15994, EC 1.3.1.-)
- NADP + cis-Chlorobenzene dihydrodiol => NADPH + 2 H+ + Tetrachlorocatechol (rxn15995, EC 1.3.1.-)